Eicosanoid metabolism via cytochrome P450 monooxygenases
Organism: Mus musculus. WikiPathways WP4349.
Classified as: cytochrome P450 monooxygenase mediated pathway of arachidonic acid metabolism; eicosanoid metabolic pathway; eicosanoid signaling pathway via peroxisome proliferator-activated receptor gamma

This pathway is inspired by the LIPID MAPS Eicosanoids Pathway expended pathway display and extended with the bottom left side of Figure 1 from Dennis and Norris 2015.
Eicosanoids are a large group of compounds metabolised from arachidonic acid (AA), either via cyclooxygenases (COX) WP4347, lipooxygenases(LOX) WP4348, or cytochrome P450 monooxygenases (CYP) WP4349.
This pathway visualises the third route, via CYP.

Orange boxes represent peroxisome-proliferator activating receptors (PPARs) potentially activated by the eicosanoids.

How the pathway is wired:
- Arachidonic acid -> 8,9-EpETrE (catalysed by (Cyp2c29, Cyp2c37, Cyp2c38, Cyp2c39, Cyp2c40, Cyp2c44 (Cyp2c23), Cyp2c54, Cyp2c55, Cyp2j5))
- Arachidonic acid -> 5,6-EpETrE (catalysed by (Cyp2c29, Cyp2c37, Cyp2c38, Cyp2c39, Cyp2c40, Cyp2c44 (Cyp2c23), Cyp2c54, Cyp2c55, Cyp2j5))
- Arachidonic acid catalyses 11,12-EpETrE (catalysed by (Cyp2c29, Cyp2c37, Cyp2c38, Cyp2c39, Cyp2c40, Cyp2c44 (Cyp2c23), Cyp2c54, Cyp2c55, Cyp2j5))
- Arachidonic acid -> 14,15-EpETrE (catalysed by (Cyp2c29, Cyp2c37, Cyp2c38, Cyp2c39, Cyp2c40, Cyp2c44 (Cyp2c23), Cyp2c54, Cyp2c55, Cyp2j5))
- Arachidonic acid -> 16-HETE (catalysed by (Cyp4a10, Cyp4a12a, Cyp4a12b, Cyp4f14, Cyp4f18))
- Arachidonic acid -> 17-HETE (catalysed by (Cyp4a10, Cyp4a12a, Cyp4a12b, Cyp4f14, Cyp4f18))
- Arachidonic acid -> 18-HETE (catalysed by (Cyp4a10, Cyp4a12a, Cyp4a12b, Cyp4f14, Cyp4f18))
- Arachidonic acid -> 19-HETE (catalysed by (Cyp4a10, Cyp4a12a, Cyp4a12b, Cyp4f14, Cyp4f18))
- Arachidonic acid -> 20-HETE (catalysed by (Cyp4a10, Cyp4a12a, Cyp4a12b, Cyp4f14, Cyp4f18))
- 8,9-EpETrE -> 8,9-DiHETrE (catalysed by Ephx2)
- 8,9-EpETrE stimulates (PPAR gamma (Pparg), PPAR alpha (Ppara)) (PMID 26139350)
- 5,6-EpETrE -> 5,6-DiHETrE (catalysed by Ephx2)
- 5,6-EpETrE stimulates (PPAR gamma (Pparg), PPAR alpha (Ppara)) (PMID 26139350)
- 11,12-EpETrE -> 11,12-DiHETrE (catalysed by Ephx2)
- 11,12-EpETrE stimulates (PPAR gamma (Pparg), PPAR alpha (Ppara)) (PMID 26139350)
- 14,15-EpETrE -> 14,15-DiHETrE (catalysed by Ephx2)
- 14,15-EpETrE stimulates (PPAR gamma (Pparg), PPAR alpha (Ppara)) (PMID 26139350)

Members (17): Ephx2, Pparg, Cyp2c29, Cyp2c37, Cyp2c38, Cyp2c39, Cyp2c40, Cyp2c23, Cyp2c54, Cyp2c55, Cyp2j5, Cyp4a10, Cyp4a12a, Cyp4a12b, Cyp4f14, Cyp4f18, Ppara

Compounds: Arachidonic acid, 16-HETE, 17-HETE, 18-HETE, 19-HETE, 20-HETE, 5,6-EpETrE, 8,9-EpETrE, 11,12-EpETrE, 14,15-EpETrE, 5,6-DiHETrE, 8,9-DiHETrE, 11,12-DiHETrE, 14,15-DiHETrE

Notes on components:
- PPAR gamma (Pparg): AKA Peroxisome proliferator-activated receptor gamma
- PPAR alpha (Ppara): AKA Peroxisome proliferator-activated receptor alpha
Literature for components:
- PPAR gamma (Pparg): PMID 26139350
- 16-HETE: PMID 26139350
- 17-HETE: PMID 26139350
- 18-HETE: PMID 26139350
- 19-HETE: PMID 26139350
- 20-HETE: PMID 26139350
- 5,6-EpETrE: PMID 26139350
- 8,9-EpETrE: PMID 26139350
- 11,12-EpETrE: PMID 26139350
- 14,15-EpETrE: PMID 26139350
- PPAR alpha (Ppara): PMID 26139350
References:
- Dennis EA et al. (2010) A mouse macrophage lipidome. J Biol Chem. PMID 20923771
- Dennis EA et al. (2015) Eicosanoid storm in infection and inflammation. Nat Rev Immunol. PMID 26139350